EC 6.4.1.1: pyruvate carboxylase (BRENDA) (part 2 of 6)
Reaction: ATP + pyruvate + HCO3- = ADP + phosphate + oxaloacetate

Protein in Homo sapiens: studied in [Ahmad 1986, Barden 1975, MacKay 1994, Wexler 1994, Chandler 1985, Carbone 2003, Kim 2003, Baez-Saldana 2004, Vlasova 2005, Jitrapakdee 2008, Wang 2008, Monnot 2009, Fan 2009, Minet 2010, Wallace 2010, Cheng 2011]; PC (P11498) [Jitrapakdee 1999a, Jitrapakdee 1999b, Kim 2007, Xiang 2008, Sellers 2015, Phannasil 2015]
Reaction and mechanism in Homo sapiens: ATP + pyruvate + HCO3- + H+ = ADP + phosphate + oxaloacetate (mechanism) [Jitrapakdee 1999b]; ATP + pyruvate + HCO3- + H+ = ADP + phosphate + oxaloacetate (reaction mechanism, overview) [Jitrapakdee 2008]
Natural substrates and products in Homo sapiens: ATP + pyruvate + HCO3- -> ? (pyruvate carboxylase deficiency in humans causes severe acidosis) [Ahmad 1986]; ATP + pyruvate + HCO3- -> ADP + phosphate + oxaloacetate [Jitrapakdee 1999a, Carbone 2003, Kim 2003]; ATP + pyruvate + HCO3- <=> ADP + phosphate + oxaloacetate [Jitrapakdee 1999b]; ATP + pyruvate + HCO3- -> ADP + oxaloacetate + phosphate [Baez-Saldana 2004]; ATP + pyruvate + HCO3- -> ADP + phosphate + oxaloacetate (the catalyzed anaplerotic reaction is very important replenishing oxaloacetate withdrawn from the tricarboxylic acid cycle for various pivotal biochemical pathways, overview. The enzyme is allosterically regulated by acetyl-CoA and aspartate. In addition to de novo fatty acid synthesis, pyruvate carboxylase is also involved in glyceroneogenesis, a pathway for synthesizing glycerol required for fatty acid re-esterification. Physiological functions and regulation, overview) [Jitrapakdee 2008]; ATP + pyruvate + HCO3- -> ADP + phosphate + oxaloacetate (the enzyme plays a pivotal role in intermediary metabolism. It serves a critical anaplerotic function replenishing the Krebs cycle intermediates by catalyzing the conversion of pyruvate to oxaloacetate. In addition, pyruvate carboxylase controls the first step of hepatic gluconeogenesis, and is involved in lipogenesis) [Wang 2008]; enzyme deficiency is a rare autosomal recessive disease [Wang 2008]; ATP + pyruvate + HCO3- -> ADP + phosphate + oxaloacetate (the enzyme catalyzes the biotin-dependent production of oxaloacetate and has important roles in gluconeogenesis, lipogenesis, insulin secretion and other cellular processes) [Xiang 2008]
Substrates and products in Homo sapiens: ATP + pyruvate + HCO3- -> ADP + phosphate + oxaloacetate [Ahmad 1986, Barden 1975, MacKay 1994, Wexler 1994, Chandler 1985, Wang 2008]; ATP + pyruvate + HCO3- + H+ -> ADP + phosphate + oxaloacetate [Jitrapakdee 2008]; ATP + pyruvate + HCO3- -> ADP + phosphate + oxaloacetate (the overall catalysis by PC proceeds in two steps. First, the biotin carboxylase domain catalyzes the carboxylation of biotin, which is covalently linked to the biotin carboxylaseCP. Bicarbonate donates the carboxyl group, and ATP is hydrolyzed to ADP in this reaction. The carboxytransferase domain then catalyzes the transfer of the activated carboxyl group to pyruvate to produce the oxaloacetate product) [Xiang 2008]; ATP + pyruvate + HCO3- + H+ -> ADP + oxaloacetate + phosphate [Minet 2010]; ATP + pyruvate + HCO3- + H+ <=> ADP + oxaloacetate + phosphate [Wallace 2010]
Cofactors in Homo sapiens: biotin (enzyme contains biotin) [Ahmad 1986, Barden 1975, MacKay 1994]; biotin [Vlasova 2005, Wallace 2010]; ATP (as MgATP2-, dependent on) [Jitrapakdee 2008]; biotin (dependent on, biotin is covalently attached to a specific lysine residue located about 35 residues from the C-terminus) [Jitrapakdee 2008]; ATP [Wang 2008, Minet 2010, Wallace 2010]; ATP (dependent on) [Xiang 2008]; biotin (dependent on) [Xiang 2008]
Metals and ions in Homo sapiens: Mg2+ (as MgATP2-) [Jitrapakdee 2008]; Mg2+ [Wang 2008]; Mg2+ (the biotin carboxylase domain requires divalent cations for binding of the ATP substrate and for catalysis) [Xiang 2008]; Mn2+ (the carboxytransferase domain contains a tightly bound Mn2+) [Xiang 2008]; Mg2+ (required for activity) [Wallace 2010]
Activators (+) in Homo sapiens: acetyl-CoA (allosteric activator, 50% of maximal activity at 0.013 mM for the recombinant enzyme and at 0.015 mM for the liver enzyme) [Jitrapakdee 1999a]; TNFalpha (pyruvate decarboxylase activity decreases in TNFalpha-sensitive cells but increases in bcl-2 transfected cells) [Kim 2003]; biotin [Baez-Saldana 2004]; acetyl-CoA (allosteric activator) [Jitrapakdee 2008]; starvation enhances pyruvate carboxylase activity. Pyruvate carboxylase and PEP carboxykinaseacts cooperatively [Jitrapakdee 2008]; acetyl-CoA (activates the conversion of pyruvate to oxaloacetate) [Wang 2008]; acetyl-CoA [Xiang 2008, Wallace 2010]
Inhibitors (-) in Homo sapiens: TNFalpha (pyruvate decarboxylase activity decreases in TNFalpha-sensitive cells but increases in bcl-2 transfected cells) [Kim 2003]; L-aspartate (allosteric inhibitor) [Jitrapakdee 2008]
KM in Homo sapiens: 0.22 mM for ATP (37°C, pH 7.8, liver enzyme) [Jitrapakdee 1999a]; 0.22 mM for pyruvate (37°C, pH 7.8, liver enzyme) [Jitrapakdee 1999a]; 0.23 mM for pyruvate (37°C, pH 7.8, recombinant enzyme) [Jitrapakdee 1999a]; 0.25 mM for ATP (37°C, pH 7.8, recombinant enzyme) [Jitrapakdee 1999a]; 1.75 mM for HCO3- (37°C, pH 7.8, recombinant enzyme) [Jitrapakdee 1999a]; 3.2 mM for HCO3- (37°C, pH 7.8, liver enzyme) [Jitrapakdee 1999a]; 0.08 mM for pyruvate (wild-type enzyme after retroviral expression) [Carbone 2003]; 0.12 mM for pyruvate (A610T mutant after retroviral expression) [Carbone 2003]
Specific activity in Homo sapiens: 20 µmol/min/mg [Jitrapakdee 1999a]; 43.8 µmol/min/mg (nondiabetic subjects) [Baez-Saldana 2004]; 47.8 µmol/min/mg (type 2 diabetic patients) [Baez-Saldana 2004]
Function in Homo sapiens: malfunction (pyruvate decarboxylase deficiency type A is characterised by hypoglycemia accompanied by mild to moderate lactic acidemia and sometimes elevated ketone body levels. Type B, having no detectable pyruvate carboxylase protein in any tissues, is the most severe form which leads to death generally within three months from lactic academia accompanied by hyperammonemia, citrullinemia and hyperlysinemia. Type C has a benign phenotype associated with episodes of lactic acidemia and no psychomotor disorders) [Wallace 2010]; physiological function (pyruvate carboxylase (PC) is required for glutamine-independent growth of tumor cells. PC-mediated, glucose-dependent anaplerosis allows cells to achieve glutamine independence. PC is required for cell growth during glutamine deprivation) [Cheng 2011]
Localisation in Homo sapiens: mitochondrion [Ahmad 1986, Wexler 1994, Jitrapakdee 1999a, Carbone 2003, Minet 2010]; mitochondrial matrix [Jitrapakdee 2008, Wang 2008]
Source tissue in Homo sapiens: liver [Ahmad 1986, Barden 1975, MacKay 1994, Jitrapakdee 1999a, Jitrapakdee 2008]; embryo (diploid) [Chandler 1985]; lung fibroblast cell line [Chandler 1985]; lymphocyte [Baez-Saldana 2004]; leukocyte [Vlasova 2005]; adipose tissue [Jitrapakdee 2008]; astrocyte [Jitrapakdee 2008]; brain [Jitrapakdee 2008]; erythrocyte [Jitrapakdee 2008]; kidney (cortex) [Jitrapakdee 2008]; tissue-specific expression [Jitrapakdee 2008, Wang 2008]; neuron [Jitrapakdee 2008]; pancreatic islet [Jitrapakdee 2008]; small intestine [Jitrapakdee 2008]; myotube [Minet 2010]; skeletal muscle [Minet 2010]; guard cell [Cheng 2011]; Hep-G2 cell [Cheng 2011]; Huh-7 cell [Cheng 2011]; LN-229 cell [Cheng 2011]; SF-xL cell [Cheng 2011]; non-small cell lung cancer cell [Sellers 2015]; breast [Phannasil 2015]; MCF-7 cell [Phannasil 2015]; MDA-MB-231 cell [Phannasil 2015]; MDA-MB-435 cell [Phannasil 2015]; SKBR-3 cell [Phannasil 2015]
Variants in Homo sapiens: A610T (reduced enzyme activity, no import of the enzyme into mitochondria) [Carbone 2003]; A610T (naturally occurring mutation involved in pyruvate carboxylase deficiency type A, the mutant's catalytic activity and steady-state level are markedly decreased) [Jitrapakdee 2008]; M743I (naturally occurring mutation involved in pyruvate carboxylase deficiency type A) [Jitrapakdee 2008]; three forms of PC deficiency are classified. Type A or the North American phenotype is caused by several point mutations and characterized by a mild lactic acidaemia but a normal ratio of plasma lactate to pyruvate, psychomotor retardation and in some, but not all cases, death in the first years of life. type B phenotype, a complex genotype in which two deletion mutations in both PC alleles was identified, i.e. one allele possesses two nucleotide deletions in exon 16, creating a frameshift mutation, whereas the other allele possesses four nucleotide deletions in intron 15, resulting in an aberrant transcript. These two mutations generate premature terminations of the protein. The type C or benign phenotype is characterized as a mild lactic acidosis but normal psychomotor development [Jitrapakdee 2008]; R451C (naturally occurring mutation involved in pyruvate carboxylase deficiency type A, the mutant enzyme shows markedly decreased acetyl-CoA-dependent activation) [Jitrapakdee 2008]; V145A (naturally occurring mutation involved in pyruvate carboxylase deficiency type A) [Jitrapakdee 2008]; molecular basis of pyruvate carboxylase deficiency, mosaicism correlates with prolonged survival, three clinical phenotypes: type A is an infantile form, type B is a neonatal form, and type Casa benign form. Analysis of combinations of missense mutations, deletions, a splice site substitution and a nonsense mutation, overview [Wang 2008]; F1077A (mutant cyrstal structure, overview) [Xiang 2008]
Subunits in Homo sapiens: tetramer (4 * 130000, SDS-PAGE) [Barden 1975]; x * 127370, calculation from nucleotide sequence [Wexler 1994]; all three functional domains, biotin carboxylase, carboxytransferase and biotin carboxyl carrier protein, are located on a single polypeptide chain, domain structures, overview [Jitrapakdee 2008]; tetramer (4 * 120000-130000, alpha4) [Jitrapakdee 2008]; localization of a BCCP domain is located in the active site of the carboxytransferase domain that participates in the carboxyltransfer reaction [Xiang 2008]; tetramer (tetrameric organization of wild-type and isolated C-terminal region, the PC tetramerization, PT, domain is important for oligomerization, conserved mode of tetramerization, overview) [Xiang 2008]; x * 130000, SDS-PAGE [Minet 2010]; homotetramer [Wallace 2010]
Molecular weight in Homo sapiens: 130000 Da (4 * 130000, SDS-PAGE) [Barden 1975]; 127370 Da (x * 127370, calculation from nucleotide sequence) [Wexler 1994]; 120000 Da (SDS-PAGE) [Jitrapakdee 1999a]; 130000 Da (x * 130000, SDS-PAGE) [Minet 2010]
pH optimum in Homo sapiens: 7.5 (assay at) [Xiang 2008]
Crystal structure in Homo sapiens: C-terminal region, and wild-type and F1077A mutant enzymes, microseeding, room temprarture, sitting drop method using a reservoir solution containing 0.8% w/v PEG 3350 and 90 mM MnCl for the wild-type and 15% w/v PEG 3350 and 200 mM ammonium tartrate for the mutant, X-ray diffraction structure determination and analysis at 2.8 A resolution [Xiang 2008]; modeling of three-dimensional structure [Monnot 2009]
Cloning in Homo sapiens: expressed in 293T cells [Jitrapakdee 1999a]; expression in type B pyruvate decarboxylase deficient skin fibroblasts [Carbone 2003]; expressed in L-929 cells [Kim 2003]; FLAG-tagged human pyruvate carboxylase is introduced into a dihydrofolate-deficient CHO cell line DG44. Through the expression of the human pyruvate carboxylase enzyme, lactate formation in CHO cell culture can be efficiently reduced. This effect of expression of the human pyruvate carboxylase is observed not only in adherent batch culture using the serum-containing medium but in the serum-free suspension fed-batch culture as well, demonstrating its potential use to extend the culture longevity of CHO cell culture, which often shows a significant accumulation of lactate [Kim 2007]; DNA and amino acid sequence determination and analysis, genetic structure, key cognate transcription factors regulating tissue-specific expression, transcriptional regulation, overview [Jitrapakdee 2008]; genetic structure, expression analysis, genotyping of genetic variants [Wang 2008]; expression of the C-terminal region, excluding the mitochondrial targeting sequence, in Escherichia coli strain BL21(DE3) [Xiang 2008]
Purification in Homo sapiens: recombinant enzyme and enzyme from liver [Jitrapakdee 1999a]; recombinant C-terminal region from Escherichia coli strain BL21(DE3) [Xiang 2008]
Application in Homo sapiens: medicine (pyruvate decarboxylase deficiency is an autosomal, recessively inherited disease, patients have less than 5% of normal enzyme activity. Four single point mutations are responsible for some forms of the disease: V145A, R451C, A610T and M743I) [Jitrapakdee 1999b]; medicine (A610T mtation leads to type A pyruvate carboxylase deficiency, no import of the enzyme into mitochondria) [Carbone 2003]; biotechnology (FLAG-tagged human pyruvate carboxylase is introduced into a dihydrofolate-deficient CHO cell line DG44. Through the expression of the human pyruvate carboxylase enzyme, lactate formation in CHO cell culture can be efficiently reduced. This effect of expression of the human pyruvate carboxylase is observed not only in adherent batch culture using the serum-containing medium but in the serum-free suspension fed-batch culture as well, demonstrating its potential use to extend the culture longevity of CHO cell culture, which often shows a significant accumulation of lactate) [Kim 2007]; medicine (identification of mutations of the pyruvate carboxylase gene, in five unrelated patients. Pyruvate deficiency form B is consistently associated with at least one truncating mutation, mostly lying in the C-terminal part of carboxyltransferase or BCCP domains, whereas form A always results from association of two missense mutations located in biotin carboxylase or N-terminal part of carboxyltransferase domains. Although most pyruvate carboxylase mutations are suggested to interfere with biotin metabolism, none of the newly identified pyruvate carboxylase-deficient patients is biotin-responsive) [Monnot 2009]; medicine in lung tumor tissue, pyruvate carboxylase shows increased levels of protein and mRNA [Fan 2009]; medicine (induction of pyruvate decarboxylase during chronic suppression of glutamine metabolism is a mechanism of resistance to therapies targeting glutaminolysis) [Cheng 2011]; medicine (cancerous tissues of patients with early-stage non-small-cell lung cancer display enhanced pyruvate carboxylase activity. Pyruvate carboxylase overexpression is found in cancer cells rather than in stromal cells of tumor tissues. Pyruvate carboxylase knockdown induces multinucleation, decreases cell proliferation and colony formation in human non-small-cell lung cancer cells, and reduces tumor growth in a mouse xenograft model) [Sellers 2015]; medicine (pyruvate carboxylase is expressed in the cancerous areas of breast tissue at higher levels than in the non-cancerous areas. There is a statistical association between the levels of pyruvate carboxylase expression and tumor size and tumor stage. The abundance of both pyruvate carboxylase mRNA and protein in MDA-MB-231 and MDA-MB-435 cells is 2-3fold higher than that in MCF-7 and SKBR-3 cells. siRNA-mediated knockdown of expression in MDA-MB-231 and MDA-MB-435 cells results in a 50% reduction of cell proliferation, migration and in vitro invasion ability, under both glutamine-dependent and glutamine-depleted conditions. Overexpression of pyruvate carboxylase in MCF-7 cells results in a 2fold increase in their proliferation rate, migration and invasion abilities) [Phannasil 2015]
Names used in Homo sapiens: PCC [Baez-Saldana 2004]; PYC [Minet 2010]
Organism in Homo sapiens: lung cancer patients [Fan 2009]

Protein in Saccharomyces cerevisiae: studied in [Libor 1978, Barden 1975, Attwood 1995, Chapman-Smith 1991, Lim 1988, Jitrapakdee 1999b, Branson 2002, Branson 2004, Irani 2002, Fogolin 2004, Gupta 2017]; PYC1 (P11154), PYC2 (P32327) (PYC1 (P11154): strain DM18; DM18 P32327) [Jitrapakdee 2007a]; PYC1 (P11154) [Jitrapakdee 2007b]; two isozymes PYC1 and PYC2 [Jitrapakdee 2008]
Reaction and mechanism in Saccharomyces cerevisiae: ATP + pyruvate + HCO3- + H+ = ADP + phosphate + oxaloacetate (mechanism) [Jitrapakdee 1999b]; ATP + pyruvate + HCO3- + H+ = ADP + phosphate + oxaloacetate (reaction mechanism, overview) [Jitrapakdee 2008]
Natural substrates and products in Saccharomyces cerevisiae: ATP + pyruvate + HCO3- <=> ADP + phosphate + oxaloacetate [Jitrapakdee 1999b]; ATP + pyruvate + HCO3- -> ADP + phosphate + oxaloacetate [Branson 2004, Irani 2002]; ATP + pyruvate + HCO3- -> ADP + oxaloacetate + phosphate [Fogolin 2004]; ATP + pyruvate + HCO3-; comment, then products: Pyc1 and Pyc2 display different allosteric properties with respect to acetyl CoA activation and aspartate inhibition, with Pyc1 showing a higher degree of cooperativity than Pyc2, even in the absence of aspartate ADP + phosphate + oxaloacetate [Jitrapakdee 2007a]; ATP + pyruvate + HCO3-; comment, then products: DM18 Pyc1 and Pyc2 display different allosteric properties with respect to acetyl CoA activation and aspartate inhibition, with Pyc1 showing a higher degree of cooperativity than Pyc2, even in the absence of aspartate ADP + phosphate + oxaloacetate [Jitrapakdee 2007a]; ATP + pyruvate + HCO3- -> ADP + phosphate + oxaloacetate (the catalyzed anaplerotic reaction is very important replenishing oxaloacetate withdrawn from the tricarboxylic acid cycle for various pivotal biochemical pathways, overview. The enzyme is allosterically regulated by acetyl-CoA and aspartate) [Jitrapakdee 2008]; in yeast, two metabolic pathways leading to the production of oxaloacetate are the pyruvate carboxylase-catalysed reaction and the glyoxylate cycle.When yeast is grown on acetate, pyruvate carboxylase-catalysed oxaloacetate formation is repressed but the glyoxylate cycle is active, and vice versa if grown on glucose minimal medium [Jitrapakdee 2008]
Substrates and products in Saccharomyces cerevisiae: ATP + pyruvate + HCO3- -> ADP + phosphate + oxaloacetate [Libor 1978, Barden 1975, Attwood 1995, Chapman-Smith 1991, Lim 1988, Branson 2002]; ADP + carbamoyl phosphate -> ATP + ? [Branson 2002, Branson 2004]; ATP + pyruvate + HCO3- Pyc1 and Pyc2 display different allosteric properties with respect to acetyl CoA activation and aspartate inhibition, with Pyc1 showing a higher degree of cooperativity than Pyc2, even in the absence of aspartate; products: ADP + phosphate + oxaloacetate [Jitrapakdee 2007a]; ATP + pyruvate + HCO3- Pyc1 and Pyc2 display different allosteric properties with respect to acetyl CoA activation and aspartate inhibition, with Pyc1 showing a higher degree of cooperativity than Pyc2, even in the absence of aspartate; products: DM18 ADP + phosphate + oxaloacetate [Jitrapakdee 2007a]; ATP + pyruvate + HCO3- + H+ -> ADP + phosphate + oxaloacetate [Jitrapakdee 2008]
Cofactors in Saccharomyces cerevisiae: biotin (activates through biotinylation of apoenzyme to holoenzyme) [Jitrapakdee 1999b]; ATP (as MgATP2-, dependent on) [Jitrapakdee 2008]; biotin (dependent on, biotin is covalently attached to a specific lysine residue located about 35 residues from the C-terminus) [Jitrapakdee 2008]
Metals and ions in Saccharomyces cerevisiae: Zinc (each subunit contains one tightly bound Zn2+) [Attwood 1995]; Mg2+ (as MgATP2-) [Jitrapakdee 2008]
Activators (+) in Saccharomyces cerevisiae: methanesulfonyl-CoA (activates) [Libor 1978]; acetyl-CoA (quite active in absence of acetyl-CoA) [Attwood 1995]; L-aspartate (allosteric activator) [Jitrapakdee 1999b]; palmitoyl-CoA (activated by long-chain acyl-CoA derivatives) [Jitrapakdee 1999b]; acetyl-CoA (activates Pyc1 at 0.25 mM) [Branson 2002]; acetyl-CoA and K+ have no effect on ADP phosphorylation by carbamoyl phosphate [Branson 2004]; acetyl-CoA (allosteric activator) [Jitrapakdee 2008]
Inhibitors (-) in Saccharomyces cerevisiae: methanesulfonyl-CoA (activation) [Libor 1978]; Trinitrobenzenesulfonate [Libor 1978]; Trinitrobenzenesulfonate (acetyl-CoA and adenosine 3',5'-diphosphate protect) [Chapman-Smith 1991]; 2-oxoglutarate [Jitrapakdee 1999b]; aspartate [Jitrapakdee 1999b]; L-aspartate (allosteric inhibitor) [Jitrapakdee 2008]
KM in Saccharomyces cerevisiae: 0.056 mM for ATP (pH 7.8, 30°C, wild-type Pyc1) [Branson 2002]; 0.495 mM for pyruvate (pH 7.8, 30°C, wild-type Pyc1) [Branson 2002]; 1.36 mM for HCO3- (pH 7.8, 30°C, wild-type Pyc1) [Branson 2002, Branson 2004]; 0.05 mM for ATP (pH 7.8, 30°C, C249A mutant) [Branson 2004]; 0.07 mM for ATP (pH 7.8, 30°C, wild-type Pyc1) [Branson 2004]; 0.45 mM for pyruvate (pH 7.8, 30°C, C249A mutant) [Branson 2004]; 0.5 mM for pyruvate (pH 7.8, 30°C, wild-type Pyc1) [Branson 2004]; 1.7 mM for Carbamoyl phosphate (pH 7.8, 30°C, C249A mutant, with acetyl-CoA and K+) [Branson 2004]; 2.3 mM for HCO3- (pH 7.8, 30°C, C249A mutant) [Branson 2004]; 10.7 mM for Carbamoyl phosphate (pH 7.8, 30°C, C249A mutant, without acetyl-CoA and K+) [Branson 2004]; 11.3 mM for Carbamoyl phosphate (pH 7.8, 30°C, wild-type Pyc1, with acetyl-CoA and K+) [Branson 2004]; 12.3 mM for Carbamoyl phosphate (pH 7.8, 30°C, wild-type Pyc1, without acetyl-CoA and K+) [Branson 2004]
kcat in Saccharomyces cerevisiae: 0.014 s-1 for ATP (pH 7.8, 30°C, ATP cleavage in absence of acetyl-CoA) [Branson 2002]; 0.037 s-1 for ATP (pH 7.8, 30°C, ATP cleavage in presence of acetyl-CoA) [Branson 2002]; 0.043 s-1 for Carbamoyl phosphate (pH 7.8, 30°C, C249A mutant, with acetyl-CoA and K+) [Branson 2004]; 0.11 s-1 for Carbamoyl phosphate (pH 7.8, 30°C, wild-type Pyc1, with acetyl-CoA and K+) [Branson 2004]; 0.11 s-1 for Carbamoyl phosphate (pH 7.8, 30°C, wild-type Pyc1, without acetyl-CoA and K+) [Branson 2004]; 0.13 s-1 for Carbamoyl phosphate (pH 7.8, 30°C, C249A mutant, without acetyl-CoA and K+) [Branson 2004]
Specific activity in Saccharomyces cerevisiae: 0.768-2.684 for the PYC2 clones [Fogolin 2004]; 0.587 µmol/min/mg (control CHO-K1 cells) [Fogolin 2004]
Localisation in Saccharomyces cerevisiae: cytosol [Jitrapakdee 1999b, Gupta 2017]; cytoplasm [Branson 2002]; cytosol (isozymes PYC1 and PYC2) [Jitrapakdee 2008]
Source tissue in Saccharomyces cerevisiae: expression of the two isoenzymes is differentially regulated and expressed during different growth conditions, expression of PYC1 and PYC2 is influenced by both the growth phase and carbon source, overview [Jitrapakdee 2008]
Variants in Saccharomyces cerevisiae: C249A (only small effects on enzyme activity) [Branson 2004]; construction of chimeric enzymes of Pyc1 and Pyc2 [Jitrapakdee 2007a]; E40R (predominant form of mutant E40R is the monomer. Coexpression of mutant forms with wild type Pyc1 shows that mutations causes severe loss of interaction with wild type Pyc1) [Jitrapakdee 2007b]; E433R (predominant form of mutant E433R is the monomer. Coexpression of mutant forms with wild type Pyc1 shows that mutations causes severe loss of interaction with wild type Pyc1) [Jitrapakdee 2007b]; R36E (the R36E is much more susceptible to tetramer dissociation and inactivation than the wild type enzyme. Coexpression of mutant forms with wild type Pyc1 shows that the R36E mutation had no effect on the interaction of these subunits with those of wild type Pyc1) [Jitrapakdee 2007b]; R36E/E433R (predominant form of mutant R36E/E433R is the monomer. Coexpression of mutant forms with wild type Pyc1 shows that mutations causes severe loss of interaction with wild type Pyc1) [Jitrapakdee 2007b]; 50% down-regulation of the enzyme in the RTG1 and the RTG2 mutants [Jitrapakdee 2008]
Subunits in Saccharomyces cerevisiae: tetramer (4 * 125000, SDS-PAGE) [Barden 1975]; x * 13100, calculation from nucleotide sequence [Lim 1988]; tetramer (Glu40 and Glu433 play essential roles in subunit interactions) [Jitrapakdee 2007b]; all three functional domains, biotin carboxylase, carboxytransferase and biotin carboxyl carrier protein, are located on a single polypeptide chain, domain structures, overview [Jitrapakdee 2008]; tetramer (4 * 120000-130000, alpha4) [Jitrapakdee 2008]
Molecular weight in Saccharomyces cerevisiae: 125000 Da (4 * 125000, SDS-PAGE) [Barden 1975]; 475000 Da (meniscus depletion sedimentation equilibrium method) [Barden 1975]; 13100 Da (x * 13100, calculation from nucleotide sequence) [Lim 1988]
Storage in Saccharomyces cerevisiae: quarternary structure is quite stable in absence o acetyl-CoA [Branson 2002]
Cloning in Saccharomyces cerevisiae: Pyc1 isoform and C249A mutant [Branson 2004]; coexpressed with human erythropoietin in BHK-21 cells [Irani 2002]; expression in CHO-K1-hGM-CSF cells [Fogolin 2004]; coexpression of pyruvate carboxylase 1 isozyme (Pyc1) with an N-terminal myc tag, together with constructs encoding either the biotin carboxylase domain or the transcarboxylase-biotin carboxyl carrier domain, each with an N-terminal 9-histidine tag [Jitrapakdee 2007b]; two genes PYC1 and PYC2 located on different chromosomes, expression of PYC1 and PYC2 is influenced by both the growth phase and carbon source, overview [Jitrapakdee 2008]; codon-optimized expression in CHO cells [Gupta 2017]
Purification in Saccharomyces cerevisiae: Pyc1 isoform, 88% purity [Branson 2002]; Pyc1 isoform and C249A mutant [Branson 2004]
Application in Saccharomyces cerevisiae: biotechnology (coexpression of recombinant pyruvate coarboxylase in BHK-21 cells improves the production of human erythropoietin in a continuously perfused bioreactor) [Irani 2002]; synthesis (super-transfection of CHO cells with a mammalian construct bearing codon optimized yeast cytosolic pyruvate carboxylase PYC2 and a strong fusion promoter for optimal expression of PYC2 enzyme in order to control the lactate metabolism of mAb (IgG1-kappa) producing CHO clones. Presence of Pyc2 results in an improved mAb titer up to 5%, galactosylation up to 2.5folds, and mannosylation up to twofold) [Gupta 2017]
Names used in Saccharomyces cerevisiae: PYC2 [Fogolin 2004, Jitrapakdee 2007a, Gupta 2017]; Pyc1 [Jitrapakdee 2007a, Jitrapakdee 2007b]; pyruvate carboxylase 1 [Jitrapakdee 2007b]
KM (mM) in Saccharomyces cerevisiae: 0.07 ATP 30°C, pH 7.8 [Jitrapakdee 2007a]; 0.5 pyruvate 30°C, pH 7.8 [Jitrapakdee 2007a]; 1.36 HCO3- 30°C, pH 7.8 [Jitrapakdee 2007a]
kcat (1/s) in Saccharomyces cerevisiae: 60 ATP 30°C, pH 7.8 [Jitrapakdee 2007a]; 60 pyruvate 30°C, pH 7.8 [Jitrapakdee 2007a]; 60 HCO3- 30°C, pH 7.8 [Jitrapakdee 2007a]

References:
[Ahmad 1986] Ahmad, F.; Ahmad, P.M.; Mendez, A. Rat liver pyruvate carboxylase. Purification, detection and quantification of apo and holo forms by immuno-blotting and by an enzyme-linked immunosorbent assay (1986), Biochem. J., 236, 527-533.
[Libor 1978] Libor, S.M.; Sundaram, T.K.; Scrutton, M.C. Pyruvate carboxylase from a thermophilic Bacillus (1978), Biochem. J., 169, 543-558.
[Barden 1975] Barden, R.E.; Taylor, B.L.; Isohashi, F.; Frey, W.H.; Zander, G.; Lee, J.C.; Utter, M.F. Structural properties of pyruvate carboxylase from chicken liver and other sources (1975), Proc. Natl. Acad. Sci. USA, 72, 4308-4312.
[Attwood 1995] Attwood, P.V. The structure and the mechanism of action of pyruvate carboxylase (1995), Int. J. Biochem. Cell Biol., 27, 231-249.
[Chapman-Smith 1991] Chapman-Smith, A.; Booker, G.W.; Clements, P.R.; Wallace, J.C.; Keech, D.B. Further studies on the localization of the reactive lysyl residue of pyruvate carboxylase (1991), Biochem. J., 276, 759-764.
[MacKay 1994] MacKay, N.; Rigat, B.; Douglas, C.; Chen, H.S.; Robinson, B.H. cDNA cloning of human kidney pyruvate carboxylase (1994), Biochem. Biophys. Res. Commun., 29, 1009-1014.
[Wexler 1994] Wexler, I.D.; Du, Y.; Lisgaris, M.V.; Mandal, S.K.; Freytag, S.O.; Yang, B.S.; Liu, T.C.; Kwon, M.; Patel, M.S.; Kerr, D.S. Primary amino acid sequence and structure of human pyruvate carboxylase (1994), Biochim. Biophys. Acta, 1227, 46-52.
[Lim 1988] Lim, F.; Morris, C.P.; Occhiodora, F.; Wallace, J.C. Sequence and domain structure of yeast pyruvate carboxylase (1988), J. Biol. Chem., 263, 11493-11497.
[Chandler 1985] Chandler, C.S.; Ballard, F.J. Distribution and degradation of biotin-containing carboxylases in human cell lines (1985), Biochem. J., 232, 385-393.
[Jitrapakdee 1999a] Jitrapakdee, S.; Walker, M.E.; Wallace, J.C. Functional expression, purification, and characterization of recombinant human pyruvate carboxylase (1999), Biochem. Biophys. Res. Commun., 266, 512-517.
[Jitrapakdee 1999b] Jitrapakdee, S.; Wallace, J.C. Structure, function and regulation of pyruvate carboxylase (1999), Biochem. J., 340, 1-16.
[Carbone 2003] Carbone, M.A.; Robinson, B.H. Expression and characterization of a human pyruvate carboxylase variant by retroviral gene transfer (2003), Biochem. J., 370, 275-282.
[Branson 2002] Branson, J.P.; Nezic, M.; Wallace, J.C.; Attwood, P.V. Kinetic characterization of yeast pyruvate carboxylase isozyme pyc1 (2002), Biochemistry, 41, 4459-4466.
[Branson 2004] Branson, J.P.; Nezic, M.; Jitrapakdee, S.; Wallace, J.C.; Attwood, P.V. Kinetic characterization of yeast pyruvate carboxylase isozyme Pyc1 and the Pyc1 mutant, C249A (2004), Biochemistry, 43, 1075-1081.
[Irani 2002] Irani, N.; Beccaria, A.J.; Wagner, R. Expression of recombinant cytoplasmic yeast pyruvate carboxylase for the improvement of the production of human erythropoietin by recombinant BHK-21 cells (2002), J. Biotechnol., 93, 269-282.
[Kim 2003] Kim, Y.H.; Kim, S.S. Bcl-2 inhibits tumor necrosis factor-alpha-mediated increase of glycolytic enzyme activities and enhances pyruvate carboxylase activity (2003), Mol. Cells, 16, 67-73.
[Baez-Saldana 2004] Baez-Saldana, A.; Zendejas-Ruiz, I.; Revilla-Monsalve, C.; Islas-Andrade, S.; Cardenas, A.; Rojas-Ochoa, A.; Vilches, A.; Fernandez-Mejia, C. Effects of biotin on pyruvate carboxylase, acetyl-CoA carboxylase, propionyl-CoA carboxylase, and markers for glucose and lipid homeostasis in type 2 diabetic patients and nondiabetic subjects (2004), Am. J. Clin. Nutr., 79, 238-243.
[Fogolin 2004] Fogolin, M.B.; Wagner, R.; Etcheverrigaray, M.; Kratje, R. Impact of temperature reduction and expression of yeast pyruvate carboxylase on hGM-CSF-producing CHO cells (2004), J. Biotechnol., 109, 179-191.
[Vlasova 2005] Vlasova, T.I.; Stratton, S.L.; Wells, A.M.; Mock, N.I.; Mock, D.M. Biotin deficiency reduces expression of SLC19A3, a potential biotin transporter, in leukocytes from human blood (2005), J. Nutr., 135, 42-47.
[Kim 2007] Kim, S.H.; Lee, G.M. Functional expression of human pyruvate carboxylase for reduced lactic acid formation of Chinese hamster ovary cells (DG44) (2007), Appl. Microbiol. Biotechnol., 76, 659-665.
[Jitrapakdee 2007a] Jitrapakdee, S.; Adina-Zada, A.; Besant, P.G.; Surinya, K.H.; Cleland, W.W.; Wallace, J.C.; Attwood, P.V. Differential regulation of the yeast isozymes of pyruvate carboxylase and the locus of action of acetyl CoA (2007), Int. J. Biochem. Cell Biol., 39, 1211-1223.
[Jitrapakdee 2007b] Jitrapakdee, S.; Surinya, K.H.; Adina-Zada, A.; Polyak, S.W.; Stojkoski, C.; Smyth, R.; Booker, G.W.; Cleland, W.W.; Attwood, P.V.; Wallace, J.C. Conserved Glu40 and Glu433 of the biotin carboxylase domain of yeast pyruvate carboxylase I isoenzyme are essential for the association of tetramers (2007), Int. J. Biochem. Cell Biol., 39, 2120-2134.
[Jitrapakdee 2008] Jitrapakdee, S.; St Maurice, M.; Rayment, I.; Cleland, W.W.; Wallace, J.C.; Attwood, P.V. Structure, mechanism and regulation of pyruvate carboxylase (2008), Biochem. J., 413, 369-387.
[Wang 2008] Wang, D.; Yang, H.; De Braganca, K.C.; Lu, J.; Yu Shih, L.; Briones, P.; Lang, T.; De Vivo, D.C. The molecular basis of pyruvate carboxylase deficiency: mosaicism correlates with prolonged survival (2008), Mol. Genet. Metab., 95, 31-38.
[Xiang 2008] Xiang, S.; Tong, L. Crystal structures of human and Staphylococcus aureus pyruvate carboxylase and molecular insights into the carboxyltransfer reaction (2008), Nat. Struct. Mol. Biol., 15, 295-302.
[Monnot 2009] Monnot, S.; Serre, V.; Chadefaux-Vekemans, B.; Aupetit, J.; Romano, S.; De Lonlay, P.; Rival, J.M.; Munnich, A.; Steffann, J.; Bonnefont, J.P. Structural insights on pathogenic effects of novel mutations causing pyruvate carboxylase deficiency (2009), Hum. Mutat., 30, 734-740.
[Fan 2009] Fan, T.W.; Lane, A.N.; Higashi, R.M.; Farag, M.A.; Gao, H.; Bousamra, M.; Miller, D.M. Altered regulation of metabolic pathways in human lung cancer discerned by (13)C stable isotope-resolved metabolomics (SIRM) (2009), Mol. Cancer, 8, 41.
[Minet 2010] Minet, A.D.; Gaster, M. Pyruvate carboxylase is expressed in human skeletal muscle (2010), Biochem. Biophys. Res. Commun., 402, 196-197.
[Wallace 2010] Wallace, J. My favorite pyruvate carboxylase (2010), IUBMB Life, 62, 535-538.
[Cheng 2011] Cheng, T.; Sudderth, J.; Yang, C.; Mullen, A.; Jin, E.; Mates, J.; DeBerardinis, R. Pyruvate carboxylase is required for glutamine-independent growth of tumor cells (2011), Proc. Natl. Acad. Sci. USA, 108, 8674-8679.
[Gupta 2017] Gupta, S.; Sharma, A.; Kushwaha, H.; Shukla, P. Over-expression of a Codon optimized yeast cytosolic pyruvate carboxylase (PYC2) in CHO cells for an augmented lactate metabolism (2017), Front. Pharmacol., 8, 463 .
[Sellers 2015] Sellers, K.; Fox, M.P.; Bousamra, M.; Slone, S.P.; Higashi, R.M.; Miller, D.M.; Wang, Y.; Yan, J.; Yuneva, M.O.; Deshpande, R.; Lane, A.N.; Fan, T.W. Pyruvate carboxylase is critical for non-small-cell lung cancer proliferation (2015), J. Clin. Invest., 125, 687-698 .
[Phannasil 2015] Phannasil, P.; Thuwajit, C.; Warnnissorn, M.; Wallace, J.; MacDonald, M.; Jitrapakdee, S. Pyruvate carboxylase is up-regulated in breast cancer and essential to support growth and invasion of MDA-MB-231 cells (2015), PLoS ONE, 10, e0129848 .